Proposed fragmentation pathways for PPCS
N-acyl-O-phosphocholineserines: structures of a novel class of lipids that are biomarkers for Niemann-Pick C1 disease. Rohini Sidhu, et al. J Lipid Res. 2019 Aug;60(8):1410-1424. PMC6672039, F3

Proposed fragmentation pathways for PPCS. A: Proposed fragmentation pathway for the [M+H]+ ion. B: Proposed fragmentation pathway for the [M-H]− ion.
